Automatic matches of the figure's words to Homo sapiens gene names (unchecked): TRA, H1-2, H1-1

Caption: The figure demonstrates PPARγ and its relation to signaling pathways. The panel A shows PPARγ as the molecular switch between adipogenesis and osteogenesis; B demonstrates the mechanism by which PPARγ agonists target the methodical inhibition of osteoblastogenesis and initiation of osteoclastogenesis; and C denotes the important helices H3, H4/5, H11 and H12 targeted by agonists and antagonists of PPARγ and in addition to them the β-sheets which are targeted by partial agonists and inverse agonists
Paper: Integrative in-silico and in-vitro analysis of taurine and vitamin B12 in modulating PPARγ and Wnt signaling in hyperhomocysteinemia-induced osteoporosis. Mazumder Adhish, et al. Biol Direct. 2024;19(NA). PMC11662456, F1
Pathway figure: Figure demonstrates PPARG and its relation to signaling pathways
